Triacylglycerol (18:0/18:1(9Z)/18:1(9Z)) (cpd30578) in ModelSEED biochemistry

Formed in:
- Oleoyl-CoA + 1,2-Diacyl-sn-glycerol (1-octadecanoyl,2-(9Z)-octadecenoyl, 18:0/18:1(9Z)) <=> CoA + Triacylglycerol (18:0/18:1(9Z)/18:1(9Z)) (rxn34814)
- 1-Hexadecanoyl-2-(9Z-octadecenoyl)-sn-glycero-3-phosphate + 1,2-Diacyl-sn-glycerol (1-octadecanoyl,2-(9Z)-octadecenoyl, 18:0/18:1(9Z)) <=> 1-hexadecanoyl-sn-glycerol 3-phosphate + Triacylglycerol (18:0/18:1(9Z)/18:1(9Z)) (rxn35044)
- 1,2-Diacyl-sn-glycerol (1-octadecanoyl,2-(9Z)-octadecenoyl, 18:0/18:1(9Z)) + 1-octadecanoyl,2-(9Z)-octadecenoyl-sn-glycerol 3-phosphate <=> 1-octadecanoyl-sn-glycerol 3-phosphate + Triacylglycerol (18:0/18:1(9Z)/18:1(9Z)) (rxn35045)
- 1,2-Diacyl-sn-glycerol (1-octadecanoyl,2-(9Z)-octadecenoyl, 18:0/18:1(9Z)) + 1-(11Z)-octadecenoyl,2-(9Z)-octadecenoyl-sn-glycerol 3-phosphate <=> 1-octadec-11-enoyl-sn-glycerol 3-phosphate + Triacylglycerol (18:0/18:1(9Z)/18:1(9Z)) (rxn35046)
- 1,2-Diacyl-sn-glycerol (1-octadecanoyl,2-(9Z)-octadecenoyl, 18:0/18:1(9Z)) + 1,2-di-(9Z)-octadecenoyl-sn-glycerol 3-phosphate <=> 1-octadec-9-enoyl-sn-glycerol 3-phosphate + Triacylglycerol (18:0/18:1(9Z)/18:1(9Z)) (rxn35047)
Consumed in:
- H2O + Triacylglycerol (18:0/18:1(9Z)/18:1(9Z)) <=> H+ + 1,2-Diacyl-sn-glycerol (1-octadecanoyl,2-(9Z)-octadecenoyl, 18:0/18:1(9Z)) + octadecenoate (18:1(9Z)) (rxn35108)